Text mining of the figure suggests these Homo sapiens genes: ALOX5, LPIN1, FAS, ACLY, GAMT, PANK1

Caption: Regulation of fatty acid oxidation, mevalonate pathway, and arachidonic acid metabolism by p53. SREBP transcription factors are regulated by p53 through multiple mechanisms, with an overall effect on inhibiting de novo fatty acid synthesis and the mevalonate pathway. Statins inhibit HMG-CoA synthase and are shown to inhibit growth of mutant p53 tumors, as well as restore normal mammary architecture in vitro. p53 promotes the fatty acid oxidation pathway in an AMPK-dependent manner as part of its metabolic remodeling activity in response to, for example, low glucose conditions. Metformin stimulates AMPK activity and β-oxidation of fatty acids, promoting survival in cells with wild-type p53, and impairs growth of p53-deficient cells. Niclosamide stimulates the production of arachidonic acids from phospholipids turnover. p53–ALOX5/12B axis protects cells from arachidonic acid (AA)-induced apoptosis, whereas cells lacking wild-type p53 are susceptible to AA-induced metabolic catastrophe.
Paper: Drugging in the absence of p53. Obed Akwasi Aning, et al. J Mol Cell Biol. 2019 Mar;11(3):255-264. PMC6478123, F2
Pathway figure: Regulation of fatty acid oxidation, mevalonate pathway, and arachidonic acid metabolism by p53
